Drug: Buprenorphine and naloxone
KEGG drug D10250
Also called: Bunavail (TN); Suboxone (TN)

Properties
  Component: (Buprenorphine hydrochloride | Buprenorphine), (Naloxone hydrochloride | Naloxone), Naloxone hydrochloride dihydrate

Efficacy
  Narcotic antagonist

Products
  BUPRENORPHINE AND NALOXONE (Actavis Pharma), BUPRENORPHINE AND NALOXONE (Alvogen), BUPRENORPHINE AND NALOXONE (American Health Packaging), BUPRENORPHINE AND NALOXONE (Aveva Drug Delivery Systems), BUPRENORPHINE AND NALOXONE (Bryant Ranch Prepack), BUPRENORPHINE AND NALOXONE (Bryant Ranch Prepack), BUPRENORPHINE AND NALOXONE (Bryant Ranch Prepack), BUPRENORPHINE AND NALOXONE (Bryant Ranch Prepack), BUPRENORPHINE AND NALOXONE (Bryant Ranch Prepack), BUPRENORPHINE AND NALOXONE (Bryant Ranch Prepack), BUPRENORPHINE AND NALOXONE (Bryant Ranch Prepack), BUPRENORPHINE AND NALOXONE (Bryant Ranch Prepack), BUPRENORPHINE AND NALOXONE (Camber Pharmaceuticals), BUPRENORPHINE AND NALOXONE (Camber Pharmaceuticals), BUPRENORPHINE AND NALOXONE (Dr.Reddys Laboratories), BUPRENORPHINE AND NALOXONE (Dr.Reddys Laboratories), BUPRENORPHINE AND NALOXONE (INGENUS PHARMACEUTICALS), BUPRENORPHINE AND NALOXONE (Lannett Company), BUPRENORPHINE AND NALOXONE (Mylan Pharmaceuticals), BUPRENORPHINE AND NALOXONE (PAI Holdings), BUPRENORPHINE AND NALOXONE (REMEDYREPACK), BUPRENORPHINE AND NALOXONE (Redpharm Drug), BUPRENORPHINE AND NALOXONE (Redpharm Drug), BUPRENORPHINE AND NALOXONE (Redpharm Drug), BUPRENORPHINE AND NALOXONE (Redpharm Drug), BUPRENORPHINE AND NALOXONE (Redpharm Drug), BUPRENORPHINE AND NALOXONE (Rhodes Pharmaceuticals LLC), BUPRENORPHINE AND NALOXONE (Sun Pharmaceutical Industries), BUPRENORPHINE AND NALOXONE (Unit Dose Solutions), BUPRENORPHINE HCL AND NALOXONE HCL (Amneal Pharmaceuticals LLC), BUPRENORPHINE HCL AND NALOXONE HCL (AvPAK), BUPRENORPHINE HCL AND NALOXONE HCL (Bryant Ranch Prepack), BUPRENORPHINE HCL AND NALOXONE HCL (Bryant Ranch Prepack), BUPRENORPHINE HYDROCHLORIDE AND NALOXONE HYDROCHLORIDE DIHYDRATE (Accord Healthcare), BUPRENORPHINE HYDROCHLORIDE AND NALOXONE HYDROCHLORIDE DIHYDRATE (Asclemed USA), BUPRENORPHINE HYDROCHLORIDE AND NALOXONE HYDROCHLORIDE DIHYDRATE (Bryant Ranch Prepack), BUPRENORPHINE HYDROCHLORIDE AND NALOXONE HYDROCHLORIDE DIHYDRATE (Bryant Ranch Prepack), BUPRENORPHINE HYDROCHLORIDE AND NALOXONE HYDROCHLORIDE DIHYDRATE (Bryant Ranch Prepack), BUPRENORPHINE HYDROCHLORIDE AND NALOXONE HYDROCHLORIDE DIHYDRATE (Bryant Ranch Prepack), BUPRENORPHINE HYDROCHLORIDE AND NALOXONE HYDROCHLORIDE DIHYDRATE (Clinical Solutions Wholesale), BUPRENORPHINE HYDROCHLORIDE AND NALOXONE HYDROCHLORIDE DIHYDRATE (Clinical Solutions Wholesale), BUPRENORPHINE HYDROCHLORIDE AND NALOXONE HYDROCHLORIDE DIHYDRATE (Clinical Solutions Wholesale), BUPRENORPHINE HYDROCHLORIDE AND NALOXONE HYDROCHLORIDE DIHYDRATE (Golden State Medical Supply), BUPRENORPHINE HYDROCHLORIDE AND NALOXONE HYDROCHLORIDE DIHYDRATE (Hikma Pharmaceuticals USA), BUPRENORPHINE HYDROCHLORIDE AND NALOXONE HYDROCHLORIDE DIHYDRATE (Major Pharmaceuticals), BUPRENORPHINE HYDROCHLORIDE AND NALOXONE HYDROCHLORIDE DIHYDRATE (REMEDYREPACK), BUPRENORPHINE HYDROCHLORIDE AND NALOXONE HYDROCHLORIDE DIHYDRATE (REMEDYREPACK), BUPRENORPHINE HYDROCHLORIDE AND NALOXONE HYDROCHLORIDE DIHYDRATE (Redpharm Drug), BUPRENORPHINE HYDROCHLORIDE AND NALOXONE HYDROCHLORIDE DIHYDRATE (SpecGx LLC), BUPRENORPHINE HYDROCHLORIDE AND NALOXONE HYDROCHLORIDE DIHYDRATE (Unit Dose Solutions)

Classification
  Anatomical Therapeutic Chemical (ATC) classification > N NERVOUS SYSTEM > N07 OTHER NERVOUS SYSTEM DRUGS > N07B DRUGS USED IN ADDICTIVE DISORDERS > N07BC Drugs used in opioid dependence > N07BC51 Buprenorphine, combinations
  USP drug classification > Anti-Addiction/Substance Abuse Treatment Agents > Opioid Dependence > Buprenorphine/ Naloxone Hydrochloride
  New drug approvals in Europe [br08329.html] > European public assessment reports (EPAR) authorised medicine

Comment
  Treatment of opioid dependence
  ATC code: N07BC51
  Product: D10250<US>

Cross-references
  PubChem: 163312281
